L-lysine biosynthesis via DAP pathway in Geobacter metallireducens (strain ATCC 53774 / DSM 7210 / GS-15)

Class: Amino-acid biosynthesis

Sub-pathway: (S)-tetrahydrodipicolinate from L-aspartate
Step 3 of 4: 4-hydroxy-tetrahydrodipicolinate synthase, gene dapA (Gmet_0211), UniProt Q39Z67, EC 4.3.3.7
  L-aspartate 4-semialdehyde + pyruvate = (2S,4S)-4-hydroxy-2,3,4,5-tetrahydrodipicolinate + H2O + H(+) [RHEA:34171]
  Location: Cytoplasm
  Evidence for the pathway: by sequence model
Step 4 of 4: 4-hydroxy-tetrahydrodipicolinate reductase, gene dapB (Gmet_0212), UniProt Q39Z66, EC 1.17.1.8
  (S)-2,3,4,5-tetrahydrodipicolinate + NAD(+) + H2O = (2S,4S)-4-hydroxy-2,3,4,5-tetrahydrodipicolinate + NADH + H(+) [RHEA:35323]
  (S)-2,3,4,5-tetrahydrodipicolinate + NADP(+) + H2O = (2S,4S)-4-hydroxy-2,3,4,5-tetrahydrodipicolinate + NADPH + H(+) [RHEA:35331]
  Location: Cytoplasm
  Evidence for the pathway: by sequence model

Sub-pathway: LL-2,6-diaminopimelate from (S)-tetrahydrodipicolinate (aminotransferase route)
Step 1 of 1: LL-diaminopimelate aminotransferase, gene dapL (Gmet_0213), UniProt Q39Z65, EC 2.6.1.83
  (2S,6S)-2,6-diaminopimelate + 2-oxoglutarate = (S)-2,3,4,5-tetrahydrodipicolinate + L-glutamate + H2O + H(+) [RHEA:23988]
  Cofactors: pyridoxal 5'-phosphate
  Function: Involved in the synthesis of meso-diaminopimelate (m-DAP or DL-DAP), required for both lysine and peptidoglycan biosynthesis. Catalyzes the direct conversion of tetrahydrodipicolinate to LL-diaminopimelate.
  Evidence for the pathway: by sequence model
